Riboflavin
Organism: Mus musculus

Receptors in cell-cell communication lists:
- Slc52a2 (Solute carrier family 52, riboflavin transporter, member 2): listed by MEBOCOST; metabolite transporter; PMID 30446350, 29122468, 31500345, 22864630